Regulon: PAS_chr3_0625 regulon
Organism: Komagataella phaffii GS115
Source: YEASTRACT+ (part 2 of 2)
Targets: 1412 genes: 0 with DNA binding evidence, 1412 with expression evidence, 0 with both
Sign: positive means that the factor raises the gene's expression
Systematic name: PAS_chr3_0625
Product: Transcriptional repressor involved in response to pH and in cell wall construction

PAS_chr1-1_0199, PAS_chr1-1_0200, PAS_chr1-1_0201, PAS_chr1-1_0210, PAS_chr1-1_0216, PAS_chr1-1_0219, PAS_chr1-1_0236, PAS_chr1-1_0281, PAS_chr1-1_0283, PAS_chr1-1_0293, PAS_chr1-1_0300, PAS_chr1-1_0313, PAS_chr1-1_0345, PAS_chr1-1_0370, PAS_chr1-1_0382, PAS_chr1-1_0428, PAS_chr1-4_0045, PAS_chr1-4_0054, PAS_chr1-4_0055, PAS_chr1-4_0059, PAS_chr1-4_0102, PAS_chr1-4_0145, PAS_chr1-4_0150, PAS_chr1-4_0156, PAS_chr1-4_0160,
PAS_chr1-4_0163, PAS_chr1-4_0695, PAS_chr1-4_0167, PAS_chr1-4_0168, PAS_chr1-4_0178, PAS_chr1-4_0198, PAS_chr1-4_0693, PAS_chr1-4_0218, PAS_chr1-4_0234, PAS_chr1-4_0236, PAS_chr1-4_0246, PAS_chr1-4_0247, PAS_chr1-4_0248, PAS_chr1-4_0267, PAS_chr1-4_0270, PAS_chr1-4_0275, PAS_chr1-4_0697, PAS_chr1-4_0276, PAS_chr1-4_0292, PAS_chr1-4_0295, PAS_chr1-4_0299, PAS_chr1-4_0300, PAS_chr1-4_0304, PAS_chr1-4_0313, PAS_chr1-4_0324,
PAS_chr1-4_0326, PAS_chr1-4_0339, PAS_chr1-4_0352, PAS_chr1-4_0355, PAS_chr1-4_0357, PAS_chr1-4_0362, PAS_chr1-4_0366, PAS_chr1-4_0370, PAS_chr1-4_0677, PAS_chr1-4_0403, PAS_chr1-4_0415, PAS_chr1-4_0419, PAS_chr1-4_0680, PAS_chr1-4_0423, PAS_chr1-4_0431, PAS_chr1-4_0458, PAS_chr1-4_0471, PAS_chr1-4_0479, PAS_chr1-4_0490, PAS_chr1-4_0506, PAS_chr1-4_0510, PAS_chr1-4_0518, PAS_chr1-4_0526, PAS_chr1-4_0528, PAS_chr1-4_0530,
PAS_chr1-4_0545, PAS_chr1-4_0689, PAS_chr1-4_0551, PAS_chr1-4_0552, PAS_chr1-4_0557, PAS_chr1-4_0565, PAS_chr1-4_0566, PAS_chr1-4_0569, PAS_chr1-4_0690, PAS_chr1-4_0577, PAS_chr1-4_0584, PAS_chr1-4_0586, PAS_chr1-4_0589, PAS_chr1-4_0590, PAS_chr1-4_0593, PAS_chr1-4_0601, PAS_chr1-4_0602, PAS_chr1-4_0611, PAS_chr1-4_0615, PAS_chr1-4_0696, PAS_chr1-4_0621, PAS_chr1-4_0624, PAS_chr1-4_0632, PAS_c121_0005, PAS_FragB_0006,
PAS_FragB_0007, PAS_FragB_0009, PAS_FragB_0014, PAS_FragB_0023, PAS_FragB_0050, PAS_FragB_0052, PAS_FragB_0064, PAS_FragB_0067, PAS_chr2-1_0005, PAS_chr2-1_0006, PAS_chr2-1_0009, PAS_chr2-1_0012, PAS_chr2-1_0014, PAS_chr2-1_0016, PAS_chr2-1_0017, PAS_chr2-1_0021, PAS_chr2-1_0049, PAS_chr2-1_0072, PAS_chr2-1_0087, PAS_chr2-1_0097, PAS_chr2-1_0105, PAS_chr2-1_0118, PAS_chr2-1_0120, PAS_chr2-1_0812, PAS_chr2-1_0129,
PAS_chr2-1_0142, PAS_chr2-1_0172, PAS_chr2-1_0173, PAS_chr2-1_0186, PAS_chr2-1_0189, PAS_chr2-1_0190, PAS_chr2-1_0191, PAS_chr2-1_0221, PAS_chr2-1_0222, PAS_chr2-1_0229, PAS_chr2-1_0230, PAS_chr2-1_0233, PAS_chr2-1_0234, PAS_chr2-1_0235, PAS_chr2-1_0238, PAS_chr2-1_0254, PAS_chr2-1_0259, PAS_chr2-1_0261, PAS_chr2-1_0303, PAS_chr2-1_0343, PAS_chr2-1_0350, PAS_chr2-1_0358, PAS_chr2-1_0359, PAS_chr2-1_0360, PAS_chr2-1_0361,
PAS_chr2-1_0362, PAS_chr2-1_0363, PAS_chr2-1_0366, PAS_chr2-1_0376, PAS_chr2-1_0412, PAS_chr2-1_0425, PAS_chr2-1_0437, PAS_chr2-1_0449, PAS_chr2-1_0456, PAS_chr2-1_0472, PAS_chr2-1_0478, PAS_chr2-1_0481, PAS_chr2-1_0482, PAS_chr2-1_0486, PAS_chr2-1_0493, PAS_chr2-1_0853, PAS_chr2-1_0522, PAS_chr2-1_0536, PAS_chr2-1_0539, PAS_chr2-1_0555, PAS_chr2-1_0563, PAS_chr2-1_0863, PAS_chr2-1_0577, PAS_chr2-1_0864, PAS_chr2-1_0584,
PAS_chr2-1_0637, PAS_chr2-1_0642, PAS_chr2-1_0685, PAS_chr2-1_0716, PAS_chr2-1_0728, PAS_chr2-1_0731, PAS_chr2-1_0783, PAS_chr2-2_0432, PAS_chr2-2_0431, PAS_chr2-2_0402, PAS_chr2-2_0397, PAS_chr2-2_0395, PAS_chr2-2_0336, PAS_chr2-2_0334, PAS_chr2-2_0329, PAS_chr2-2_0326, PAS_chr2-2_0303, PAS_chr2-2_0301, PAS_chr2-2_0293, PAS_chr2-2_0489, PAS_chr2-2_0289, PAS_chr2-2_0280, PAS_chr2-2_0485, PAS_chr2-2_0239, PAS_chr2-2_0235,
PAS_chr2-2_0218, PAS_chr2-2_0206, PAS_chr2-2_0180, PAS_chr2-2_0169, PAS_chr2-2_0165, PAS_chr2-2_0150, PAS_chr2-2_0462, PAS_chr2-2_0126, PAS_chr2-2_0111, PAS_chr2-2_0102, PAS_chr2-2_0089, PAS_chr2-2_0087, PAS_chr2-2_0079, PAS_chr2-2_0077, PAS_chr2-2_0064, PAS_chr2-2_0062, PAS_chr2-2_0061, PAS_chr2-2_0059, PAS_chr2-2_0054, PAS_chr2-2_0045, PAS_chr2-2_0043, PAS_chr2-2_0034, PAS_chr2-2_0014, PAS_chr2-2_0009, PAS_chr3_0015,
PAS_chr3_0016, PAS_chr3_0017, PAS_chr3_0018, PAS_chr3_0026, PAS_chr3_0029, PAS_chr3_0030, PAS_chr3_0032, PAS_chr3_0037, PAS_chr3_0039, PAS_chr3_0054, PAS_chr3_0060, PAS_chr3_0072, PAS_chr3_0076, PAS_chr3_0077, PAS_chr3_0082, PAS_chr3_0085, PAS_chr3_0089, PAS_chr3_0091, PAS_chr3_0139, PAS_chr3_1157, PAS_chr3_0177, PAS_chr3_0180, PAS_chr3_0188, PAS_chr3_0191, PAS_chr3_0193,
PAS_chr3_0194, PAS_chr3_0208, PAS_chr3_1162, PAS_chr3_1169, PAS_chr3_0235, PAS_chr3_0236, PAS_chr3_0248, PAS_chr3_0249, PAS_chr3_0257, PAS_chr3_0294, PAS_chr3_0299, PAS_chr3_0315, PAS_chr3_0335, PAS_chr3_0365, PAS_chr3_1183, PAS_chr3_0388, PAS_chr3_0394, PAS_chr3_0434, PAS_chr3_0455, PAS_chr3_0456, PAS_chr3_0460, PAS_chr3_0466, PAS_chr3_0471, PAS_chr3_0482, PAS_chr3_0486,
PAS_chr3_0511, PAS_chr3_0516, PAS_chr3_0517, PAS_chr3_0520, PAS_chr3_0521, PAS_chr3_0528, PAS_chr3_0552, PAS_chr3_0562, PAS_chr3_0576, PAS_chr3_0578, PAS_chr3_0585, PAS_chr3_1200, PAS_chr3_0593, PAS_chr3_0595, PAS_chr3_0596, PAS_chr3_0597, PAS_chr3_0619, PAS_chr3_0625, PAS_chr3_0626, PAS_chr3_0648, PAS_chr3_0649, PAS_chr3_0653, PAS_chr3_0659, PAS_chr3_0662, PAS_chr3_0669,
PAS_chr3_0670, PAS_chr3_0673, PAS_chr3_0675, PAS_chr3_0697, PAS_chr3_0721, PAS_chr3_1212, PAS_chr3_0731, PAS_chr3_0761, PAS_chr3_0762, PAS_chr3_0763, PAS_chr3_0770, PAS_chr3_0778, PAS_chr3_0788, PAS_chr3_0807, PAS_chr3_0808, PAS_chr3_0818, PAS_chr3_0826, PAS_chr3_0831, PAS_chr3_0832, PAS_chr3_0834, PAS_chr3_0839, PAS_chr3_0848, PAS_chr3_0849, PAS_chr3_1230, PAS_chr3_0875,
PAS_chr3_0876, PAS_chr3_1234, PAS_chr3_0886, PAS_chr3_0888, PAS_chr3_0890, PAS_chr3_0891, PAS_chr3_0893, PAS_chr3_0897, PAS_chr3_0899, PAS_chr3_0918, PAS_chr3_0923, PAS_chr3_0924, PAS_chr3_0936, PAS_chr3_0946, PAS_chr3_0951, PAS_chr3_0952, PAS_chr3_0960, PAS_chr3_0961, PAS_chr3_0963, PAS_chr3_0966, PAS_chr3_0968, PAS_chr3_0971, PAS_chr3_0972, PAS_chr3_0973, PAS_chr3_0978,
PAS_chr3_0979, PAS_chr3_0983, PAS_chr3_0997, PAS_chr3_1001, PAS_chr3_1022, PAS_chr3_1023, PAS_chr3_1247, PAS_chr3_1027, PAS_chr3_1048, PAS_chr3_1063, PAS_chr4_0012, PAS_chr4_0018, PAS_chr4_0038, PAS_chr4_0048, PAS_chr4_0049, PAS_chr4_0052, PAS_chr4_0072, PAS_chr4_0077, PAS_chr4_0083, PAS_chr4_0093, PAS_chr4_0098, PAS_chr4_0105, PAS_chr4_0116, PAS_chr4_0131, PAS_chr4_0138,
PAS_chr4_0139, PAS_chr4_0140, PAS_chr4_0147, PAS_chr4_0151, PAS_chr4_0153, PAS_chr4_0157, PAS_chr4_0158, PAS_chr4_0161, PAS_chr4_0173, PAS_chr4_0179, PAS_chr4_0180, PAS_chr4_0181, PAS_chr4_0185, PAS_chr4_0192, PAS_chr4_0201, PAS_chr4_0210, PAS_chr4_0926, PAS_chr4_0214, PAS_chr4_0228, PAS_chr4_0246, PAS_chr4_0247, PAS_chr4_0254, PAS_chr4_0287, PAS_chr4_0292, PAS_chr4_0305,
PAS_chr4_0307, PAS_chr4_0945, PAS_chr4_0324, PAS_chr4_0333, PAS_chr4_0334, PAS_chr4_0336, PAS_chr4_0344, PAS_chr4_0345, PAS_chr4_0348, PAS_chr4_0355, PAS_chr4_0357, PAS_chr4_0358, PAS_chr4_0359, PAS_chr4_0360, PAS_chr4_0949, PAS_chr4_0950, PAS_chr4_0952, PAS_chr4_0953, PAS_chr4_0413, PAS_chr4_0423, PAS_chr4_0457, PAS_chr4_0498, PAS_chr4_0504, PAS_chr4_0508, PAS_chr4_0514,
PAS_chr4_0524, PAS_chr4_0533, PAS_chr4_0537, PAS_chr4_0552, PAS_chr4_0561, PAS_chr4_0564, PAS_chr4_0576, PAS_chr4_0580, PAS_chr4_0587, PAS_chr4_0589, PAS_chr4_0592, PAS_chr4_0603, PAS_chr4_0604, PAS_chr4_0613, PAS_chr4_0619, PAS_chr4_0623, PAS_chr4_0624, PAS_chr4_0625, PAS_chr4_0656, PAS_chr4_0661, PAS_chr4_0665, PAS_chr4_0666, PAS_chr4_0669, PAS_chr4_0682, PAS_chr4_0683,
PAS_chr4_0686, PAS_chr4_0709, PAS_chr4_0710, PAS_chr4_0733, PAS_chr4_0743, PAS_chr4_0757, PAS_chr4_0785, PAS_chr4_0786, PAS_chr4_0994, PAS_chr4_0808, PAS_chr4_0813, PAS_chr4_0815, PAS_chr4_0824, PAS_chr4_0836, PAS_chr4_0838, PAS_chr4_0851, PAS_chr4_0877, PAS_chr4_0905

RNA-seq analysis - WT vs TF Deletion (indirect evidence; PMID 41087568). Strain X-33. Condition: 60min: Cells were grown in YPD medium (1% yeast extract, 2% peptone, 2% glucose) at 30°C with shaking. For alkalinization experiments, exponentially growing cultures at pH 5.5 were shifted to pH 8.0 by addition of NaOH. Samples were collected at 60min post-alkalinization. Genes positively regulated (438):
PAS_chr1-3_0040, PAS_chr1-3_0047, PAS_chr1-3_0056, PAS_chr1-3_0061, PAS_chr1-3_0073, PAS_chr1-3_0092, PAS_chr1-3_0298, PAS_chr1-3_0112, PAS_chr1-3_0118, PAS_chr1-3_0121, PAS_chr1-3_0123, PAS_chr1-3_0132, PAS_chr1-3_0151, PAS_chr1-3_0167, PAS_chr1-3_0185, PAS_chr1-3_0186, PAS_chr1-3_0190, PAS_chr1-3_0192, PAS_chr1-3_0199, PAS_chr1-3_0200, PAS_chr1-3_0218, PAS_chr1-3_0227, PAS_chr1-3_0228, PAS_chr1-3_0262, PAS_chr1-3_0309,
PAS_chr1-3_0277, PAS_chr1-1_0017, PAS_chr1-1_0462, PAS_chr1-1_0022, PAS_chr1-1_0030, PAS_chr1-1_0464, PAS_chr1-1_0467, PAS_chr1-1_0043, PAS_chr1-1_0052, PAS_chr1-1_0061, PAS_chr1-1_0085, PAS_chr1-1_0088, PAS_chr1-1_0472, PAS_chr1-1_0473, PAS_chr1-1_0108, PAS_chr1-1_0476, PAS_chr1-1_0133, PAS_chr1-1_0135, PAS_chr1-1_0136, PAS_chr1-1_0157, PAS_chr1-1_0179, PAS_chr1-1_0238, PAS_chr1-1_0247, PAS_chr1-1_0255, PAS_chr1-1_0259,
PAS_chr1-1_0270, PAS_chr1-1_0271, PAS_chr1-1_0276, PAS_chr1-1_0281, PAS_chr1-1_0291, PAS_chr1-1_0295, PAS_chr1-1_0296, PAS_chr1-1_0298, PAS_chr1-1_0329, PAS_chr1-1_0497, PAS_chr1-1_0340, PAS_chr1-1_0349, PAS_chr1-1_0351, PAS_chr1-1_0352, PAS_chr1-1_0364, PAS_chr1-1_0371, PAS_chr1-1_0501, PAS_chr1-1_0386, PAS_chr1-1_0400, PAS_chr1-1_0403, PAS_chr1-1_0404, PAS_chr1-1_0410, PAS_chr1-1_0414, PAS_chr1-1_0428, PAS_chr1-1_0438,
PAS_chr1-1_0446, PAS_chr1-4_0004, PAS_chr1-4_0005, PAS_chr1-4_0016, PAS_chr1-4_0021, PAS_chr1-4_0036, PAS_chr1-4_0037, PAS_chr1-4_0038, PAS_chr1-4_0039, PAS_chr1-4_0048, PAS_chr1-4_0084, PAS_chr1-4_0092, PAS_chr1-4_0097, PAS_chr1-4_0098, PAS_chr1-4_0104, PAS_chr1-4_0112, PAS_chr1-4_0114, PAS_chr1-4_0131, PAS_chr1-4_0140, PAS_chr1-4_0148, PAS_chr1-4_0156, PAS_chr1-4_0168, PAS_chr1-4_0177, PAS_chr1-4_0186, PAS_chr1-4_0193,
PAS_chr1-4_0199, PAS_chr1-4_0200, PAS_chr1-4_0202, PAS_chr1-4_0205, PAS_chr1-4_0693, PAS_chr1-4_0662, PAS_chr1-4_0211, PAS_chr1-4_0212, PAS_chr1-4_0216, PAS_chr1-4_0217, PAS_chr1-4_0225, PAS_chr1-4_0226, PAS_chr1-4_0228, PAS_chr1-4_0237, PAS_chr1-4_0247, PAS_chr1-4_0268, PAS_chr1-4_0277, PAS_chr1-4_0279, PAS_chr1-4_0698, PAS_chr1-4_0283, PAS_chr1-4_0285, PAS_chr1-4_0286, PAS_chr1-4_0300, PAS_chr1-4_0301, PAS_chr1-4_0307,
PAS_chr1-4_0311, PAS_chr1-4_0318, PAS_chr1-4_0328, PAS_chr1-4_0336, PAS_chr1-4_0673, PAS_chr1-4_0361, PAS_chr1-4_0411, PAS_chr1-4_0420, PAS_chr1-4_0423, PAS_chr1-4_0466, PAS_chr1-4_0469, PAS_chr1-4_0484, PAS_chr1-4_0493, PAS_chr1-4_0508, PAS_chr1-4_0519, PAS_chr1-4_0523, PAS_chr1-4_0540, PAS_chr1-4_0544, PAS_chr1-4_0689, PAS_chr1-4_0550, PAS_chr1-4_0568, PAS_chr1-4_0570, PAS_chr1-4_0595, PAS_chr1-4_0696, PAS_chr1-4_0642,
PAS_chr1-4_0643, PAS_c121_0015, PAS_chr2-1_0005, PAS_chr2-1_0012, PAS_chr2-1_0030, PAS_chr2-1_0042, PAS_chr2-1_0044, PAS_chr2-1_0045, PAS_chr2-1_0048, PAS_chr2-1_0051, PAS_chr2-1_0056, PAS_chr2-1_0061, PAS_chr2-1_0067, PAS_chr2-1_0073, PAS_chr2-1_0083, PAS_chr2-1_0088, PAS_chr2-1_0090, PAS_chr2-1_0109, PAS_chr2-1_0810, PAS_chr2-1_0118, PAS_chr2-1_0119, PAS_chr2-1_0126, PAS_chr2-1_0138, PAS_chr2-1_0139, PAS_chr2-1_0189,
PAS_chr2-1_0221, PAS_chr2-1_0235, PAS_chr2-1_0237, PAS_chr2-1_0820, PAS_chr2-1_0244, PAS_chr2-1_0245, PAS_chr2-1_0276, PAS_chr2-1_0281, PAS_chr2-1_0823, PAS_chr2-1_0303, PAS_chr2-1_0340, PAS_chr2-1_0348, PAS_chr2-1_0351, PAS_chr2-1_0371, PAS_chr2-1_0378, PAS_chr2-1_0387, PAS_chr2-1_0409, PAS_chr2-1_0833, PAS_chr2-1_0427, PAS_chr2-1_0440, PAS_chr2-1_0441, PAS_chr2-1_0852, PAS_chr2-1_0500, PAS_chr2-1_0511, PAS_chr2-1_0523,
PAS_chr2-1_0560, PAS_chr2-1_0861, PAS_chr2-1_0565, PAS_chr2-1_0570, PAS_chr2-1_0587, PAS_chr2-1_0606, PAS_chr2-1_0615, PAS_chr2-1_0619, PAS_chr2-1_0621, PAS_chr2-1_0642, PAS_chr2-1_0646, PAS_chr2-1_0655, PAS_chr2-1_0659, PAS_chr2-1_0673, PAS_chr2-1_0680, PAS_chr2-1_0683, PAS_chr2-1_0685, PAS_chr2-1_0691, PAS_chr2-1_0692, PAS_chr2-1_0713, PAS_chr2-1_0744, PAS_chr2-1_0884, PAS_chr2-1_0781, PAS_chr2-1_0790, PAS_chr2-1_0891,
PAS_chr2-2_0446, PAS_chr2-2_0425, PAS_chr2-2_0413, PAS_chr2-2_0397, PAS_chr2-2_0379, PAS_chr2-2_0372, PAS_chr2-2_0356, PAS_chr2-2_0342, PAS_chr2-2_0312, PAS_chr2-2_0295, PAS_chr2-2_0490, PAS_chr2-2_0254, PAS_chr2-2_0242, PAS_chr2-2_0221, PAS_chr2-2_0204, PAS_chr2-2_0473, PAS_chr2-2_0195, PAS_chr2-2_0179, PAS_chr2-2_0176, PAS_chr2-2_0170, PAS_chr2-2_0161, PAS_chr2-2_0157, PAS_chr2-2_0130, PAS_chr2-2_0129, PAS_chr2-2_0126,
PAS_chr2-2_0125, PAS_chr2-2_0124, PAS_chr2-2_0106, PAS_chr2-2_0099, PAS_chr2-2_0097, PAS_chr2-2_0083, PAS_chr2-2_0077, PAS_chr2-2_0457, PAS_chr2-2_0456, PAS_chr2-2_0043, PAS_chr2-2_0036, PAS_chr2-2_0031, PAS_chr2-2_0009, PAS_chr3_0017, PAS_chr3_0018, PAS_chr3_0026, PAS_chr3_0028, PAS_chr3_0029, PAS_chr3_0046, PAS_chr3_0064, PAS_chr3_0072, PAS_chr3_0089, PAS_chr3_0090, PAS_chr3_0097, PAS_chr3_0101,
PAS_chr3_0110, PAS_chr3_0112, PAS_chr3_0126, PAS_chr3_0131, PAS_chr3_0135, PAS_chr3_0140, PAS_chr3_1155, PAS_chr3_0160, PAS_chr3_1157, PAS_chr3_1158, PAS_chr3_0204, PAS_chr3_0212, PAS_chr3_0226, PAS_chr3_1170, PAS_chr3_0240, PAS_chr3_0241, PAS_chr3_0250, PAS_chr3_0274, PAS_chr3_0276, PAS_chr3_0292, PAS_chr3_0299, PAS_chr3_0301, PAS_chr3_0307, PAS_chr3_0309, PAS_chr3_0315,
PAS_chr3_0318, PAS_chr3_0367, PAS_chr3_1185, PAS_chr3_0394, PAS_chr3_0401, PAS_chr3_0425, PAS_chr3_0463, PAS_chr3_0472, PAS_chr3_0478, PAS_chr3_0480, PAS_chr3_0486, PAS_chr3_1195, PAS_chr3_0505, PAS_chr3_0510, PAS_chr3_0511, PAS_chr3_0514, PAS_chr3_0516, PAS_chr3_0518, PAS_chr3_0573, PAS_chr3_0583, PAS_chr3_0625, PAS_chr3_0629, PAS_chr3_0632, PAS_chr3_0649, PAS_chr3_0662,
PAS_chr3_0697, PAS_chr3_1211, PAS_chr3_0703, PAS_chr3_0707, PAS_chr3_1212, PAS_chr3_1217, PAS_chr3_0805, PAS_chr3_0806, PAS_chr3_0813, PAS_chr3_0844, PAS_chr3_1230, PAS_chr3_0884, PAS_chr3_0891, PAS_chr3_0900, PAS_chr3_0903, PAS_chr3_0910, PAS_chr3_0912, PAS_chr3_0956, PAS_chr3_0983, PAS_chr3_0991, PAS_chr3_1014, PAS_chr3_1047, PAS_chr3_1050, PAS_chr3_1051, PAS_chr3_1061,
PAS_chr3_1063, PAS_chr3_1072, PAS_chr3_1080, PAS_chr3_1092, PAS_chr3_1100, PAS_chr3_1101, PAS_chr3_1103, PAS_c131_0005, PAS_c131_0010, PAS_c131_0014, PAS_chr4_0020, PAS_chr4_0024, PAS_chr4_0073, PAS_chr4_0077, PAS_chr4_0092, PAS_chr4_0111, PAS_chr4_0117, PAS_chr4_0118, PAS_chr4_0122, PAS_chr4_0128, PAS_chr4_0129, PAS_chr4_0154, PAS_chr4_0925, PAS_chr4_0217, PAS_chr4_0930,
PAS_chr4_0231, PAS_chr4_0244, PAS_chr4_0258, PAS_chr4_0273, PAS_chr4_0274, PAS_chr4_0287, PAS_chr4_0295, PAS_chr4_0309, PAS_chr4_0946, PAS_chr4_0317, PAS_chr4_0318, PAS_chr4_0323, PAS_chr4_0359, PAS_chr4_0958, PAS_chr4_0423, PAS_chr4_0435, PAS_chr4_0961, PAS_chr4_0443, PAS_chr4_0445, PAS_chr4_0454, PAS_chr4_0457, PAS_chr4_0467, PAS_chr4_0965, PAS_chr4_0966, PAS_chr4_0480,
PAS_chr4_0483, PAS_chr4_0486, PAS_chr4_0498, PAS_chr4_0507, PAS_chr4_0512, PAS_chr4_0531, PAS_chr4_0534, PAS_chr4_0547, PAS_chr4_0549, PAS_chr4_0551, PAS_chr4_0594, PAS_chr4_0616, PAS_chr4_0628, PAS_chr4_0638, PAS_chr4_0655, PAS_chr4_0666, PAS_chr4_0698, PAS_chr4_0701, PAS_chr4_0712, PAS_chr4_0716, PAS_chr4_0718, PAS_chr4_0721, PAS_chr4_0750, PAS_chr4_0757, PAS_chr4_0763,
PAS_chr4_0991, PAS_chr4_0781, PAS_chr4_0801, PAS_chr4_0803, PAS_chr4_0824, PAS_chr4_0845, PAS_chr4_0851, PAS_chr4_0867, PAS_chr4_1001, PAS_chr4_0884, PAS_chr4_0904, PAS_chr4_0905, PAS_FragD_0011

RNA-seq analysis - WT vs TF Deletion (indirect evidence; PMID 41087568). Strain X-33. Condition: 0min: Cells were grown in YPD medium (1% yeast extract, 2% peptone, 2% glucose) at 30°C with shaking. For alkalinization experiments, exponentially growing cultures at pH 5.5 were shifted to pH 8.0 by addition of NaOH. Samples were collected at 0min (pre-shift) post-alkalinization. Genes positively regulated (49):
PAS_chr1-3_0096, PAS_chr1-3_0218, PAS_chr1-3_0227, PAS_chr1-1_0085, PAS_chr1-1_0158, PAS_chr1-1_0274, PAS_chr1-1_0281, PAS_chr1-1_0428, PAS_chr1-4_0200, PAS_chr1-4_0270, PAS_chr1-4_0689, PAS_chr1-4_0696, PAS_FragB_0010, PAS_chr2-1_0147, PAS_chr2-1_0235, PAS_chr2-1_0522, PAS_chr2-1_0685, PAS_chr2-2_0489, PAS_chr2-2_0265, PAS_chr2-2_0208, PAS_chr2-2_0121, PAS_chr2-2_0111, PAS_chr2-2_0009, PAS_chr3_0017, PAS_chr3_0029,
PAS_chr3_0030, PAS_chr3_1157, PAS_chr3_0299, PAS_chr3_0315, PAS_chr3_0332, PAS_chr3_0428, PAS_chr3_0516, PAS_chr3_0662, PAS_chr3_1023, PAS_chr3_1063, PAS_chr3_1140, PAS_c131_0014, PAS_chr4_0040, PAS_chr4_0077, PAS_chr4_0181, PAS_chr4_0214, PAS_chr4_0337, PAS_chr4_0359, PAS_chr4_0520, PAS_chr4_0627, PAS_chr4_0666, PAS_chr4_0757, PAS_chr4_0774, PAS_chr4_0824
